Impaired inguinoscrotal testicular descent phase leads to Malformation, cryptorchidism - maldescended testis
Key event relationship 1938, AOP-Wiki
Upstream event: Impaired inguinoscrotal testicular descent phase
Downstream event: Malformation, cryptorchidism - maldescended testis

Taxa (evidence): Vertebrates (moderate)
Life stages: Development (high)
Sex: Male (high)

Part of:
- Inhibition of 17α-hydrolase/C 10,20-lyase (Cyp17A1) activity leads to birth reproductive defects (cryptorchidism) in male (mammals) (AOP 288)
- Decreased Insulin-like peptide 3 (INSL3) leads to Malformation, cryptorchidism - maldescended testis (AOP 528)

Description:
In this key event relationship we are focused on the impairment of inguinoscrotal phase of testes descent and resulting cryptorchidism. In the inguinoscrotal phase the testes descend from the abdomen into the scrotum. Cryptorchidism is the condition in which testes fail to descend from the abdomen into the scrotum. During development issues arise with proper development of the cranial suspensory ligament and the gubernaculum, manifesting in problems with testes descent and resulting in cryptorchidism. The gubernaculum is a ligament that elongates during development and attaches to the scrotum, responsible for proper testicular descent.

Evidence collection:
This Key Event Relationship was developed as part of an Environmental Protection Agency effort to represent putative AOPs from peer-reviewed literature which were heretofore unrepresented in the AOP-Wiki. Palermo et al. (2021) focused on identifying Adverse Outcome Pathways associated with adverse male reproductive outcomes from phthalate exposure through review of existing literature, and provided initial network analysis.
Authors of KER 1938 did a further evaluation of published peer-reviewed literature to provide additional evidence in support of the key event relationship.

Biological plausibility:
Predominantly in laboratory mammal studies, reproductive tissue development has been studied via toxicant exposure as well as knock-out gene studies, and consistently shown impairment of inguinoscrotal descent during development leads to cryptorchidism. Failure of the gubernaculum to elongate prohibits testes from properly descending into the scrotum.

Empirical evidence:
Species | Duration | Dose | Impaired inguinoscrotal phase? | Increased cryptorchidism? | Summary | Citation
Mouse (Mus musculus) | 3 months | Knock-out gene study. | yes | yes | Mice, various cell lines with wild-type and knock-out gene expression of INSL3 and GREAT, impaired inguinoscrotal phase, resulting in increased cryptorchidism. | Bogatcheva et al. (2003)
Mouse (Mus musculus) | 4 weeks | Knock-out gene study. | yes | yes | Mice, various cell lines with wild-type and knock-out gene expression of INSL3 and GREAT, impaired inguinoscrotal phase, resulting in increased cryptorchidism. | Gorlov et al. (2002)
Mouse (Mus musculus) | 16 days | Knock-out gene study. | yes | yes | Mice, various cell lines with wild-type and knock-out gene expression of INSL3 and RXFP2, impaired inguinoscrotal phase, resulting in increased cryptorchidism. | Kaftanovskaya et al. (2011)
Mouse (Mus musculus) | 6 weeks | Knock-out gene study. | yes | yes | Mice, various cell lines with wild-type and knock-out gene expression of INSL3, impaired inguinoscrotal phase, resulting in increased cryptorchidism. | Nef and Parada (1999)
Rat (Rattus norvegicus) | 120 days | 750 mg/kg/day DEHP in utero, followed through development | yes | yes | Wistar rats, impaired inguinoscrotal phase, resulting in increased cryptorchidism; as predicted Sprague-Dawley rats had neither impaired inguinoscrotal phase nor cryptorchidism as predicted. | Wilson et al. (2007)
Mouse (Mus musculus) | 12 weeks | Knock-out gene study. | yes | yes | Mice, various cell lines with wild-type and knock-out gene expression of INSL3, impaired inguinoscrotal phase, resulting in increased cryptorchidism. | Zimmerman et al. (1999)

Taxonomic applicability:
Life Stage: Occurs during development.
Sex: Applies to males.
Taxonomic: Most representative studies have been done in mammals (humans, lab mice, lab rats); plausible for all vertebrates with descended testes.

References:
Bogatcheva, N.V., Truong, A., Feng, S., Engel, W., Adham, I.M., and Agoulnik, A.I. 2003. GREAT/LGR8 Is the Only Receptor for Insulin-Like 3 Peptide. Molecular Endocrinology 17(12):2639–2646.
Gorlov, I.P., Kamat, A., Bogatcheva, N.V., Jones, E., Lamb, D.J., Truong, A., Bishop, C.E., McElreavey, K., and Agoulnik, A.I. 2002. Mutations of the GREAT gene cause cryptorchidism. Human Molecular Genetics 11(19): 2309–2318.
Kaftanovskaya, E.M., Feng, S., Huang, Z., Tan, Y., Barbara, A.M., Kaur, S., Troung, A., Gorlov, I.P., and Agoulnik, A.I. 2011. Suppression of Insulin-Like3 Receptor Reveals the Role of β-Catenin and Notch Signaling in Gubernaculum Development. Molecular Endocrinology 25: 170–183.
Nef, S. and Parada, L.F. 1999. Cryptorchidism in mice mutant for Insl3. Nature Genetics 22: 295-299.
Palermo, C.M., Foreman, J.E., Wikoff, D.S., and Lea, I. 2021. Development of a putative adverse outcome pathway network for male rat reproductive tract abnormalities with specific considerations for the androgen sensitive window of development. Current Research in Toxicology 2: 254–271.
Wilson, V.S., Howdeshell, K.L., Lambright, C.S., Furr, J., and Gray, Jr., L.E. 2007. Differential expression of the phthalate syndrome in male Sprague–Dawley and Wistar rats after in utero DEHP exposure. Toxicology Letters 170: 177–184.
Zimmermann, S., Steding, G., Emmen, J.M.A., Brinkmann, A.O., Nayernia, K., Holstein, A.F., Engel, W., and Adham, I.M. 1999. Targeted Disruption of the Insl3 Gene Causes Bilateral Cryptorchidism. Molecular Endocrinology 13(5): 681-691.
NOTE: Italics indicate edits from John Frisch